PRE10 (SGD:S000005889)
Organism: Saccharomyces cerevisiae S288C
Type: Gene Ontology causal activity model

Annotated activities:
- PRE10 has mRNA binding [direct assay: PMID 21124907]
- PRE10 acts in proteasome-mediated ubiquitin-dependent protein catabolic process [direct assay: PMID 19029916]
- PRE10 acts in proteasomal ubiquitin-independent protein catabolic process [direct assay: PMID 19162040]
Other statements:
- PRE10 (located in proteasome storage granule) [direct assay: PMID 18504300]
- PRE10 (part of proteasome core complex, alpha-subunit complex) [direct assay: PMID 9087403]